MIR6824 (Homo sapiens): relations recorded in Comparative Toxicogenomics Database

MIR6824 is affected by chromium(6+) [PMID 35101437]; sodium arsenite [PMID 29207610, 34032870].